cosR regulon
Corynebacterium glutamicum ATCC 13032, Abasy Atlas

Regulator gene: cg3001

Repressed targets (1):
- mpx (cg2867), glutathione peroxidase: strong evidence
